A KEGG ortholog group

## Reactions catalysed
UDP-glucose <=> UDP-alpha-D-galactose (R00291)
dTDP-glucose <=> dTDP-galactose (R02984)

## Pathways
Galactose metabolism (map00052)
Amino sugar and nucleotide sugar metabolism (map00520)
Metabolic pathways (map01100)
Biosynthesis of nucleotide sugars (map01250)

## Modules
Galactose degradation, Leloir pathway, galactose => alpha-D-glucose-1P (M00632)
UDP-Galf biosynthesis, UDP-Glc => UDP-Galf (M01004)

## Diseases
Galactosemia (H00070)
Thrombocytopenia (THC) (H00978)
Galactose epimerase deficiency (H02010)

## Functional classification
Enzymes > 5. Isomerases > 5.1  Racemases and epimerases > 5.1.3  Acting on carbohydrates and derivatives > 5.1.3.2  this ortholog

This ortholog is UDP-glucose 4-epimerase.
KEGG ortholog K01784
Symbol: galE, GALE
EC: 5.1.3.2

## Genes in model organisms
Homo sapiens (human): GALE
Mus musculus (house mouse): Gale
Drosophila melanogaster (fruit fly): Gale
Caenorhabditis elegans (nematode): gale-1
Saccharomyces cerevisiae (budding yeast): GAL10
Arabidopsis thaliana (thale cress): UGE1, UGE3, RHD1, UGE5, UGE2
Escherichia coli K-12 MG1655: galE
Bacillus subtilis subsp. subtilis 168: galE
Rattus norvegicus (rat): Gale
Danio rerio (zebrafish): gale
Schizosaccharomyces pombe (fission yeast): uge1, gal10
Oryza sativa japonica (Japanese rice): OsJ_19776, OsUGE-2, OsJ_28859, OsJ_30076
Mycobacterium tuberculosis H37Rv: galE2, cpsY, galE1
Pseudomonas aeruginosa PAO1: galE, PA4068
Synechocystis sp. PCC 6803: galE

## Cross-references
COG: COG1087
GO: 0003978

## References
Maceratesi P et al. Human UDP-galactose 4' epimerase (GALE) gene and identification of five missense mutations in patients with epimerase-deficiency galactosemia. Mol Genet Metab 63:26-30 (1998) PMID:9538513
Majumdar S et al. UDPgalactose 4-epimerase from Saccharomyces cerevisiae. A bifunctional enzyme with aldose 1-epimerase activity. Eur J Biochem 271:753-9 (2004) doi:10.1111/j.1432-1033.2003.03974.x
